cismethrin
Rattus norvegicus, Comparative Toxicogenomics Database, MeSH C017498

Interactions in context:
- cismethrin affects the reaction [SCN10A protein results in increased transport of Sodium] (PMID 16051293)
